Trafficking of GluR2-containing AMPA receptors

Organism: Homo sapiens
Source: Reactome R-HSA-416993

Trafficking of GluR2-containing receptors is governed by protein protein interactions that are regulated by phosphorylation events. GluR2 binds NSF and AP2 in the proximal C terminal region and binds PICK and GRIP1/2 in the extreme C terminal region. GluR2 interaction with NSF is necessary to maintain the synaptic levels of GluR2-containing AMPA receptors both at basal levels and under conditions of synaptic activity. GluR2 interaction with GRIP helps anchor AMPA receptors at the synapse. Phosphorylation of GluR2 at S880 disrupts GRIP interaction but allows binding of PICK. PICK is activated by Ca sensitive Protein kinase C (PKC). Under basal conditions, in hippocampal synapse, GluR2-containing AMPA receptors (GluR2/GluR3) constitutively recycle between the synapse and the endosome by endocytosis and exocytosis. GRIP anchors the receptors at the synapse while PICK interaction internalizes the receptors and NSF helps maintain the synaptic receptors. Cerebellar stellate cells mainly contain GluR3 homomers as Ca permeable receptors. The interaction of GluR3 and GRIP is disrupted by PICK interaction by phosphorylation of equivalent of S880 residue in GluR3. Under conditions of repetitive presynaptic activity, there is PICK dependent removal of GluR2-lacking AMPA receptors and selective incorporation of GluR2-containing AMPA receptors at the synapse. The GluR2-containing AMPA receptors are first delivered to the surface by PICK and mobilized to the synapse by NSF dependent mechanism (Liu SJ and Cull-Candy SG Nat Neurosci. 2005 Jun;8(6):768-75)
Evidence (PubMed): 18547676

Parent pathway: Trafficking of AMPA receptors

Steps in order, forming a cycle whose starting point here is arbitrary:

Step 1. Trafficking of GluR2-containing AMPA receptors to extrasynaptic sites
Equation: AP2 complex [endocytic vesicle membrane] + GRIP1/GRIP2 [cytosol] + Ca impermeable AMPA receptors [endocytic vesicle membrane] + ATP [cytosol] + PICK1 [endocytic vesicle membrane] -> AP2 complex [endocytic vesicle membrane] + GRIP1/GRIP2 [plasma membrane] + ADP [cytosol] + Ca impermeable AMPA receptors [plasma membrane] + Pi [cytosol] + PICK1 [plasma membrane]
Catalyst: Activated conventional protein kinase C [plasma membrane], calcium,diacylglycerol-dependent serine/threonine kinase activity (EC 2.7.11.13)
GluR2 containing AMPA receptors are trafficked to the plasmamembrane by the activation of Ca activated PKC that binds PICK.The PICK interaction delivers GluR2 containing AMPA receptors to the Plasmamembrane. This reaction is a part of constitutive recycling of AMPA receptor that delivers the AMPA receptors from the endosome to the plasmamembrane and back to endosome from the plasmamembrane.
Where:
  AP2 complex = complex of AP2B1-1, AP2A, AP2S1-1, AP2M1-2
  AP2A = any of AP2A1, AP2A2-3
  GRIP1/GRIP2 = any of GRIP1, GRIP2
  Ca impermeable AMPA receptors = any of AMPA receptors containing GluR2 (heteromers), AMPA receptors containing GluR2 (homomers), AMPA receptors containing GluR1 and GluR2
  AMPA receptors containing GluR2 (heteromers) = complex of 2 GluR3,GluR4, 2 GRIA2
  GluR3,GluR4 = any of GRIA3, GRIA4
  AMPA receptors containing GluR2 (homomers) = complex of 4 GRIA2
  AMPA receptors containing GluR1 and GluR2 = complex of 2 GRIA2, 2 GRIA1
  Activated conventional protein kinase C = any of Activated PKC alpha, Activated PKC beta, Activated PKC gamma
  Activated PKC alpha = complex of DAG, 2 Ca2+, PS, PRKCA
  DAG = 1,2-diacyl-sn-glycerol
  PS = 3-sn-phosphatidyl-L-serine
  Activated PKC beta = complex of PRKCB, DAG, 3 Ca2+, PS
  Activated PKC gamma = complex of DAG, 3 Ca2+, PS, PRKCG
Evidence (PubMed): 16055064
Leads to: step 3, step 2

Step 2. Trafficking of GluR2-containing AMPA receptors to synapse
Equation: GRIP1/GRIP2 [plasma membrane] + Ca impermeable AMPA receptors [plasma membrane] + Pi [cytosol] + PICK1 [plasma membrane] + ATP [cytosol] -> GRIP1/GRIP2 [plasma membrane] + ADP [cytosol] + Ca impermeable AMPA receptors [plasma membrane] + PICK1 [plasma membrane]
Catalyst: NSF [cytosol], ATP hydrolysis activity (EC 3.6.1.3)
Negative regulators: TSPAN7:PICK1 [plasma membrane]
Constitutively recycling GluR2 containing AMPA receptors in the plasma membrane are stabilized by the action of NSF ATPase activity which disassociates PICK from GluR2 thereby retaining AMPA receptors in the plasma membrane.
Tetraspanin 7 (TSPAN7) a member of the tetraspanin superfamily associates dynamically with numerous partner proteins in tetraspanin-enriched microdomains (TEMs) of the plasma membrane (Boucheix and Rubinstein, 2001). TSPAN7 promotes filopodia and dendritic spine formation in cultured hippocampal neurons, and is required for spine stability and normal synaptic transmission. Via its C-terminus, TSPAN7 interacts with the PDZ domain of protein interacting with C kinase 1 (PICK1), to regulate PICK1 and GluR2/3 association and AMPA receptor trafficking (Bassani et al. 2012). PICK1 is involved in the internalization and recycling of AMPA receptors (AMPARs) (Perez et al. 2001). In hippocampal neurons, TSPAN7 may regulate AMPA receptor trafficking by limiting PICK1 accessibility to AMPA receptors and suggest an additional mechanism for the functional maturation of glutamatergic synapses, whose impairment is implicated in intellectual disability (Bassani et al. 2012).
Where:
  TSPAN7:PICK1 = complex of TSPAN7, PICK1
Evidence (PubMed): 11466413, 11577978, 22445342, 16055064
Leads to: step 3

Step 3. Endocytosis of Ca impermeable AMPA receptors
Equation: GRIP1/GRIP2 [plasma membrane] + AP2A [endocytic vesicle membrane] + PICK1 [plasma membrane] + ATP [cytosol] + Ca impermeable AMPA receptors (with phospho GluR2 S880) [plasma membrane] -> ADP [cytosol] + GRIP1/GRIP2 [cytosol] + AP2A [endocytic vesicle membrane] + Pi [cytosol] + Ca impermeable AMPA receptors [endocytic vesicle membrane] + PICK1 [endocytic vesicle membrane]
Catalyst: Activated conventional protein kinase C [plasma membrane], calcium,diacylglycerol-dependent serine/threonine kinase activity (EC 2.7.11.13)
GluR2 containing AMPA receptors are constitutively recycled between the endosome membrane and the plasma membrane. GRIP and PICK compete for the binding to the C tail of GluR2. Once the GluR2 containing AMPA receptors are in the plasmamembrane, phosphorylation of GluR2 at S880 by PKC causes disruption of GRIP interaction, but not PICK interaction which facilitates internalization of GluR2 containing AMPA receptors into endosomes.
Where:
  Ca impermeable AMPA receptors (with phospho GluR2 S880) = any of AMPA receptors (heteromers) with phopho GluR2, AMPA receptors with phopho GluR2 (homomers), AMPA receptors containing GluR1 and Phospho GluR2
  AMPA receptors (heteromers) with phopho GluR2 = complex of 2 GluR3/GluR4, 2 p-S880-GRIA2
  GluR3/GluR4 = any of GRIA3, GRIA4
  p-S880-GRIA2: with O-phospho-L-serine at 880
  AMPA receptors with phopho GluR2 (homomers) = complex of 4 p-S880-GRIA2
  AMPA receptors containing GluR1 and Phospho GluR2 = complex of 2 p-S880-GRIA2, 2 GRIA1
Evidence (PubMed): 16055064
Leads to: step 1

Genes (17): AP2A1, AP2A2, AP2B1, AP2M1, AP2S1, GRIA1, GRIA2, GRIA3, GRIA4, GRIP1, GRIP2, NSF, PICK1, PRKCA, PRKCB, PRKCG, TSPAN7